(Gal)3 (GlcNAc)5 (LFuc)1 (Man)3 (Neu5Ac)3
KEGG glycan G04589

Properties
Mass: 3026.8
Composition: (Gal)3 (GlcNAc)5 (LFuc)1 (Man)3 (Neu5Ac)3

Cross-references
CCSD
GlyTouCan: G03164NE
JCGGDB: JCGG-STR011064
